Pathway figure: The PI3K/Akt/mTOR signaling pathway in HER-2 mediated signal transduction in breast cancer
Paper: PI3K Mutation Profiles on Exons 9 (E545K and E542K) and 20 (H1047R) in Mexican Patients With HER-2 Overexpressed Breast Cancer and Its Relevance on Clinical–Pathological and Survival Biological Effects. T. Nieto-Coronel, et al. Int J Breast Cancer. 2024;2024(NA). PMC11496583, F1
Automatic matches of the figure's words to Homo sapiens gene names (unchecked): PIK3CA, PIK3CB, PIK3CD, PIK3CG, PIK3R3, PIK3R4, PIK3R5, PIK3R6, PIK3R1, PIK3R2, CUX1, SART3, ARHGEF7, CBFA2T2, PPP1R13B, PPP1R12C, PTEN, ERBB2, KRAS, HRAS, NRAS, ZHX2, ARAF, BRAF, RAF1, AKT1, AKT2, AKT3, PTK2B, MTOR

Caption: Role of the PI3K/Akt/mTOR signaling pathway in HER-2 mediated signal transduction in breast cancer. Inappropriate/excessive activation of the pathway caused by HER2 amplification, PIK3CA alteration, and/or PTEN loss-of-function can contribute to the formation of breast cancer via dysregulated cell growth, proliferation, and survival. mTOR: mammalian target of rapamycin, Akt: protein kinase B, HER: Human epidermal growth factor receptor, PI3K: phosphatidylinositol 3-kinase, P: phosphorylation, MEK: mitogen–activated protein kinase, ERK: extracellular signal–regulated kinase, PTEN, phosphatase and tensin homolog
